Generalized schematic of the pathway of starch biosynthesis following granule initiation and hilum formation showing the major enzyme classes (in boxes) responsible for granule structure
A Review of Starch Biosynthesis in Relation to the Building Block-Backbone Model. Ian J. Tetlow, et al. Int J Mol Sci. 2020 Oct;21(19):7011. PMC7582286, F5

Generalized schematic of the pathway of starch biosynthesis following granule initiation and hilum formation showing the major enzyme classes (in boxes) responsible for granule structure. ADP-Glc is the immediate soluble precursor for starch synthesis and is utilized by soluble SS isoforms which create extended α-(1,4) linear glucan chains in amylopectin by addition of Glc from ADP-Glc. ADP-Glc is also utilized by GBSSI for amylose synthesis, a process requiring MOS primers. MOS may arise from the activities of SP and DPE as well as DBEs during amylopectin trimming. Amylopectin arises through the combined actions of multiple isoforms of SS, SBEs (introduction of α-(1,6) branch linkages) and DBEs (removal of selected α-(1,6) branch linkages), with each enzyme class potentially using substrates and products of others. Typically starches contain approximately 75% amylopectin, although some of this material is made up of relatively long and sparsely branched α-(1,4)-linked chains (super-long chains) intermediate between amylose and amylopectin depicted as the area between the overlapping regions of amylose and amylopectin in the figure.
